Organism: Shewanella oneidensis (strain ATCC 700550 / JCM 31522 / CIP 106686 / LMG 19005 / NCIMB 14063 / MR-1)

Sub-pathway: N-formimidoyl-L-glutamate from L-histidine
Step 1 of 3: Histidine ammonia-lyase, gene hutH (SO_0098), UniProt Q8EKJ4, EC 4.3.1.3
  L-histidine = trans-urocanate + NH4(+) [RHEA:21232]
  Location: Cytoplasm
  Evidence for the pathway: by sequence model
Step 2 of 3: Urocanate hydratase, gene hutU (SO_0097), UniProt Q8EKJ5, EC 4.2.1.49
  4-imidazolone-5-propanoate = trans-urocanate + H2O [RHEA:13101]
  Cofactors: NAD(+)
  Location: Cytoplasm
  Function: Catalyzes the conversion of urocanate to 4-imidazolone-5-propionate.
  Evidence for the pathway: by sequence model
Step 3 of 3: Imidazolonepropionase, gene hutI (SO_0095), UniProt Q8EKJ7, EC 3.5.2.7
  4-imidazolone-5-propanoate + H2O = N-formimidoyl-L-glutamate [RHEA:23660]
  Cofactors: Zn(2+), Fe(3+)
  Location: Cytoplasm
  Function: Catalyzes the hydrolytic cleavage of the carbon-nitrogen bond in imidazolone-5-propanoate to yield N-formimidoyl-L-glutamate. It is the third step in the universal histidine degradation pathway.
  Evidence for the pathway: by sequence model

Pathway: L-histidine degradation into L-glutamate (amino-acid degradation) in Shewanella oneidensis (strain ATCC 700550 / JCM 31522 / CIP 106686 / LMG 19005 / NCIMB 14063 / MR-1).
